flrt1a (ZFIN:ZDB-GENE-080327-22)
Organism: Danio rerio
Type: Gene Ontology causal activity model

Annotated activities:
- flrt1a has identical protein binding [direct assay: PMID 19765300]
- flrt1a has protein binding [physical interaction: PMID 19765300]